Pathway figure: Metabolic and fitness determinants for in vitro growth and intestinal colonization of the bacterial pathogen Campylobacter jejuni
Paper: Metabolic and fitness determinants for in vitro growth and intestinal colonization of the bacterial pathogen Campylobacter jejuni. Beile Gao, et al. PLoS Biol. 2017 May;15(5):e2001390. PMC5438104, F5

Caption: The log2 (fold change [intestine/inoculum]) in the number of transposon insertions within C. jejuni genes encoding enzymes in the tricarboxylic acid (TCA) cycle, gluconeogenesis, and the acetate switch pathways are shown and are derived from the raw data in . Values below −6.2 indicate mutations that led to a statistically significant colonization defect. *: denotes genes showing a limited number of insertions within the library and no insertions within the pooled of mutants recovered from the intestine. The red arrows denote that the number of insertions within the gene involved in the indicated reaction was significantly reduced within the pool of mutants recovered from the mouse intestine (relative to the inoculum). Green arrows indicate that the enzyme that catalyzes the corresponding reaction does not have an insertional mutant in our mutant library. Enzymes not encoded in the C. jejuni genome are indicated with an “X.” The inset depicts the overall 13C-excess and relative fractions of 13C-labeled isotopologues in free and bound glucose or galactose (as indicated) derived from C. jejuni 81–176 cell surface carbohydrates after cultivation in Dulbecco’s Modified Eagle Medium (DMEM) with [3-13C1]Ser. The colored boxes indicate the relative contributions (%] of isotopologues with 1, 2, and 3 13C-atoms indicated as M+1, M+2, and M+3, respectively. Numbers are the means ± standard deviation (SD) of 6 measurements (see ). Acetyl-CoA, acetyl coenzyme A; LOS, lipooligosaccharide; OAA, oxaloacetate; PEP, phosphoenolpyruvic acid; PPP, pentose phosphate pathway.
